EC 3.4.21.6: coagulation factor Xa (BRENDA) (part 4 of 18)
Reaction: selective cleavage of Arg-/-Thr and then Arg-/-Ile bonds in prothrombin to form thrombin

Substrates and products (continued):
- prothrombin + H2O -> thrombin + propeptide of thrombin (factor V is a cofactor for the prothrombin activation by factor Xa); Rattus norvegicus [Nomura 2007]
- prothrombin + H2O -> thrombin + thrombin N-terminal fragment F12 (at the physiological concentration of prothrombin, thrombin formation results in rapid release of the product into solution due to weak interaction between thrombin and the cleaved N-terminal F12 domain, of which fragment F1 plays an essential role in membrane binding. Thrombin itself interacts with poor affinity with the F12 domain); Homo sapiens [Kamath 2008]
- prothrombin + H2O -> thrombin + thrombin propeptide; Homo sapiens [Fiore 2009]
- ProTS195A + H2O -> ? (the mutant protein also acts as competitive inhibitor of prothrombin activation); Homo sapiens [Kroh 2011]
- recombinant prothrombin R155A/R284A/R271A mutant rMZ-II + H2O -> meizothrombin (cleavage site is Arg320; product: reaction intermediate in the reaction with wild-type prothrombin); Homo sapiens [Brufatto 2003]
- recombinant prothrombin R155A/R284A/R271A/S525C mutant rMZ-II-F + H2O -> meizothrombin (labeled with fluorescein at Cys525, cleavage site is Arg320; product: reaction intermediate in the reaction with wild-type prothrombin); Homo sapiens [Brufatto 2003]
- recombinant prothrombin R155A/R284A/R320A mutant rP2-II + H2O -> fragment 1.2:prethrombin-2 (cleavage site is Arg271; product: reaction intermediate in the reaction with wild-type prothrombin); Homo sapiens [Brufatto 2003]
- recombinant prothrombin S525C mutant + H2O -> thrombin (labeled with fluorescein at Cys525, cleavage sites are Arg271 and Arg320); Homo sapiens [Brufatto 2003]
- S-2765 + H2O -> Z-D-Arg-Gly-L-Arg + 4-nitroaniline; Homo sapiens [Yang 2015, Pryzdial 2016, Verhoef 2017, Yegneswaran 2015]
- S2222 + H2O -> ?; Homo sapiens [Bianchini 2004]
- S2222 + H2O -> ? (a chromogenic substrate); Mus musculus [Shinagawa 2007]
- S2222 + H2O -> ? (chromogenic synthetic peptide substrate); Homo sapiens, Mus musculus [Rezaie 2000, Pejler 2000]
- S2238 + H2O -> ?; Mammalia, Homo sapiens [Chopin 2000, Bradford 2010]
- S2238 + H2O -> ? (chromogenic synthetic peptide substrate); Mus musculus [Pejler 2000]
- S2765 + H2O -> ?; Homo sapiens [Bianchini 2004, Gan 2009, Chafa 2009]
- tosyl-Gly-Pro-Arg-7-amido-4-methylcoumarin + H2O -> tosyl-Gly-Pro-Arg + 7-amino-4-methylcoumarin; Homo sapiens [Izaguirre 2007]
- tosyl-glycyl-prolyl-D-arginine-4-nitroanilide + H2O -> tosyl-glycyl-prolyl-D-arginine + 4-nitroaniline (i.e. Chz-TH, synthetic chromogenic substrate); Homo sapiens [O'Brien 2003]
- Trypsinogen + H2O -> ? (maleylated performate-oxidized trypsinogen, slowly hydrolyzed at the Arg117-Val118 bond); Bos taurus [Elmore 1973]
- Z-D-Arg-Gly-Arg-4-nitroanilide + H2O -> Z-D-Arg-Gly-Arg + 4-nitroaniline; Homo sapiens [de Candia 2009b]
- Z-D-Arg-Gly-Arg-4-nitroanilide + H2O -> Z-D-Arg-Gly-Arg + 4-nitroaniline (i.e S2765); Homo sapiens [Ilin 2019]
- Z-D-Arg-Gly-L-Arg-4-nitroanilide + H2O -> Z-D-Arg-Gly-L-Arg + 4-nitroaniline; Homo sapiens [Kroh 2011]
- Z-D-Arg-Gly-L-Arg-4-nitroanilide + H2O -> Z-D-Arg-Gly-L-Arg + 4-nitroaniline (i.e. S-2765); Homo sapiens [Fadeeva 2010]

Cofactors:
- dissociation constants for binding to factor Xa for the factor Va variants at pH 7.4 and in presence of phospholipid vesicles containing phosphocholine and phosphatidylserine and Ca2+; Homo sapiens [Kalafatis 2003]
- recombinant oscutarin cannot efficiently generate thrombin without additional protein cofactors; Oxyuranus scutellatus [Loevgren 2013]
- recombinant trocarin cannot efficiently generate thrombin without additional protein cofactors; Tropidechis carinatus [Loevgren 2013]
- the intact enzyme and also of its Gla-domain and EGF-like domain interact with negatively charged phospholipids containing 25% phosphatidylserine and 75% phosphatidylcholine, kinetics; Bos taurus [Erb 2002]
- 1,2-dicaproyl-sn-glycero-3-phospho-L-serine (i.e. C6PS, soluble phospholipid, 2 molecules per enzyme molecule, binding to 2 binding sites in sigmoidal fashion with active site labeled enzyme and in hyperbolic fashion with nonlabeled enzyme, binding induces conformaional changes of secondary structure, binding to the tighter of the 2 binding site triggers structural changes which lead to Ca2+-dependent dimer formation, model of sequential binding mechanism); Bos taurus [Majumder 2003]
- Factor V; Rattus norvegicus [Nomura 2007]
- Factor Va; Bos taurus [Majumder 2003]
- Factor Va (binding site for factor Xa is located at amino acid residues 307-348 of the heavy chain, purified factor Va is not stable during rapid freezing and thawing); Homo sapiens [Kalafatis 2002]
- Factor Va (part of the prothrombinase complex); Homo sapiens [Liang 2003]
- Factor Va (part of the prothrombinase enzyme complex); Homo sapiens [Rezaie 2001]
- Factor Va (required); Homo sapiens [Brufatto 2003]
- Factor VIIa (human plasma factor V activated by thrombin, residues 1-709 and 1546-2196, required for catalytic activity in the prothrombinase complex activating prothrombin to thrombin); Homo sapiens [Kalafatis 2003]
- factor VNN (factor V cleaved by the venom of the snake Naja nigricollis nigricollis at Asp697, Asp1509, and Asp1514, 2 fragments of MW 100 and 80 kDa, 7% clotting activity compared to factor VIIa); Homo sapiens [Kalafatis 2003]
- factor VNN/IIa (factor VNN cleaved by alpha-thrombin at Arg1545, 48% clotting activity compared to factor VIIa); Homo sapiens [Kalafatis 2003]
- factor VNN/RVV (factor VNN cleaved by Russell's viper venom at Arg1545, 48% clotting activity compared to factor VIIa); Homo sapiens [Kalafatis 2003]
- factor VRVV (factor V cleaved by Russell's viper venom at Arg1018 and Arg1545, 2 fragments of MW 74 and 150 kDa, 102% clotting activity compared to factor VIIa); Homo sapiens [Kalafatis 2003]
- Phospholipids (part of the prothrombinase complex, reduce the inhibitory effect of 3-chloro-N-[2-[[(4-fluorophenyl)amino]carbonyl]-4-methylphenyl]benzo[b]thiophene-2-carboxamide); Homo sapiens [Liang 2003]
- vitamin K (dependent on); Homo sapiens [Venkateswarlu 2002]

Metals and ions:
- divalent cations are required; Homo sapiens [Hirbawi 2010]
- Ca2+; Homo sapiens [O'Brien 2003, Brufatto 2003]
- Ca2+ (Ca2+-dependent binding of factor Xa to e.g. phospholipids); Homo sapiens, Bos taurus [Daubie 2006]
- Ca2+ (absolutely required for activity as part of the prothrombinase complex); Mus musculus [Chan 2002]
- Ca2+ (activates); Homo sapiens [Hirbawi 2010]
- Ca2+ (dependent on); Tropidechis carinatus, Oxyuranus scutellatus [Loevgren 2013]
- Ca2+ (dependent on, cooperative binding, required of the intact enzyme and also of its Gla-domain and EGF-like domain to interact with negatively charged phospholipids containing 25% phosphatidylserine and 75% phosphatidylcholine, 3 Ca2+ per binding partner); Bos taurus [Erb 2002]
- Ca2+ (dependent on, required for coordination of the enzyme domains, residues Asp46, Gly47, Gln49, and Gly64 are involved in Ca2+ binding, modeling of the calcium-binding site within the serine protease domain); Homo sapiens [Venkateswarlu 2002]
- Ca2+ (factor Xa forms the prothrombin-converting complex with factor V, phospholipid and Ca2+); Bos taurus [Jesty 1976, Morita 1974]
- Ca2+ (ion binding site structure, overview); Homo sapiens [Silva 2006]
- Ca2+ (required); Homo sapiens, Bos taurus, Mus musculus [Manithody 2002, Banerjee 2002b, Majumder 2003, Kroh 2011, Pinto 2010, Kim 2010]
- Ca2+ (required as part of thr prothrombinase enzyme complex); Homo sapiens [Buddai 2002]
- Ca2+ (required for activity); Homo sapiens, Bos taurus [Koklic 2015]
- Ca2+ (required for binding of the EGF-like domains at the catalytic C-terminus and the N-terminus, the EGF-like domain are linked via Ca2+ to the Gla-domain of the enzyme, which itself does not need Ca2+ for binding of C6PS); Homo sapiens, Bos taurus [Srivastava 2002]
- Ca2+ (required, part of prothrombinase complex); Homo sapiens [Banerjee 2002a]
- Ca2+ (required, part of the prothrombinase complex); Homo sapiens [Liang 2003]
- Ca2+ (the enzyme is sharply regulated by a Ca2+ switch centered at 1.16 mM, below which factor Xa is active and above which factor Xa forms inactive dimers on phosphatidylserine-exposing membranes); Homo sapiens [Koklic 2014]
- Na+ (binding channel structure, topography and lipophilicity, and allosteric modulation of the enzyme activity, no aperture on the enzyme surface opposite to the S1 subsite entrance and lack of the three-residue insertion in loop 1, residues 183-189, as found in thrombin, modeling, overview); Homo sapiens [Silva 2006]
- Na+ (ionic interaction between residues E217 and K224 stabilizes the 220-loop of factor Xa for binding Na+); Homo sapiens [Yang 2008]
- phosphatidyl-L-serine (best in lipid vesicles with up to 25% phosphatidyl-L-serine and at least 75% phosphocholine, absolutely required for activity as part of the prothrombinase complex); Mus musculus [Chan 2002]
- phosphocholine (best in lipid vesicles with up to 25% phosphatidyl-L-serine and at least 75% phosphocholine); Mus musculus [Chan 2002]

Activators (+):
- factor Xa must bind to phosphatidylserine-containing membranes to produce thrombin at a physiologically significant rate; Homo sapiens [Koklic 2014]
- formation of the prothrombinase enzyme complex increases the factor Xa activity by 300000fold, the complex includes phospholipids, Ca2+, factor Xa and factor Va; Homo sapiens [Chu 2000]
- no activation of CA2+ responses by tissue factor TF or factor VIIa; Homo sapiens, Bos taurus [Daubie 2006]
- not affected by NH4+ and Li+; Homo sapiens [Monnaie 2000]
- prothrombinase enhancement through quantitative and qualitative changes affecting very low density lipoprotein in complex with C-reactive protein; Homo sapiens [Dennis 2004]
- specificity for phosphatidylserine analogues, bound to a pair of linked lipid binding sites involved in regulation of enzyme activity, binding structure and specificity of the 2 binding sites, cooperative and competitive binding; Homo sapiens [Banerjee 2002a]
- the presence of prothrombin-derived fragment 1 accelerates both the rate of cleavage at residues R320 of prethrombin 1 and thrombin formation by prothrombinase; Homo sapiens [Bukys 2008]
- 1,2-dicaproyl-sn-glycero-3-phosphate (i.e. C6PA, binding constants in presence of Ca2+); Homo sapiens [Banerjee 2002a]
- 1,2-dicaproyl-sn-glycero-3-phospho-D-homoserine (i.e. C6P(homo)S, binding constants in presence of Ca2+); Homo sapiens [Banerjee 2002a]
- 1,2-dicaproyl-sn-glycero-3-phospho-D-serine (i.e. C6P(D)S, binding constants in presence of Ca2+); Homo sapiens [Banerjee 2002a]
- 1,2-dicaproyl-sn-glycero-3-phospho-L-N-methylserine (i.e. C6P(N-Me)S, binding constants in presence of Ca2+); Homo sapiens [Banerjee 2002a]
- 1,2-dicaproyl-sn-glycero-3-phospho-L-serine (i.e. C6PS, binding constants in presence of Ca2+); Homo sapiens [Banerjee 2002a]
- 1,2-dicaproyl-sn-glycero-3-phospho-L-serine (the cofactor activity of factor Va is enhanced in presence of 1,2-dicaproyl-sn-glycero-3-phospho-L-serine. Both C1 and C2 domains of factor Va bind one molecule of 1,2-dicaproyl-sn-glycero-3-phospho-L-serine, with binding to the C1 domain regulating prothrombinase complex assembly); Homo sapiens [Majumder 2008]
- 1,2-dicaproyl-sn-glycero-3-phospho-rac-1-glycerol (i.e. C6PG, binding constants in presence of Ca2+); Homo sapiens [Banerjee 2002a]
- 1,2-dicaproyl-sn-glycero-3-phosphocholine (i.e. C6PC, binding constants in presence of Ca2+); Homo sapiens [Banerjee 2002a]
- 1,2-dicaproylphosphatidylserine (soluble, upregulates 60fold, and directs factor Xa to appropriate peptide bonds in prothrombin); Homo sapiens [Banerjee 2002b]
- 1,2-dioleoyl-sn-glycero-3-phosphoethanolamine (activates prothrombinase activity after enzyme binding to membranes, binding to model membranes, binding of prothrombinase via factor Va, overview. 1,2-diphytanoyl-sn-glycero-3-phosphocholine deminishes activation by 1,2-dioleoyl-sn-glycero-3-phosphoethanolamine); Bos taurus [Majumder 2011]
- 1,2-dioleoyl-sn-glycero-3-phosphoserine; Bos taurus [Majumder 2011]
- 1-caproyl-sn-glycero-3-phosphate (i.e. C6lysoPA, binding constants in presence of Ca2+); Homo sapiens [Banerjee 2002a]
- 1-caproyl-sn-glycero-3-phospho-L-serine (i.e. C6lysoPS, binding constants in presence of Ca2+); Homo sapiens [Banerjee 2002a]
- 1-caproyl-sn-glycero-3-phosphocholine (i.e. C6lysoPC, binding constants in presence of Ca2+); Homo sapiens [Banerjee 2002a]
- Ca2+ (binding to the enzyme stabilizes the binding of Na+, required for prothrombinase complex formation); Homo sapiens [Rezaie 2000]
- Ca2+ (required); Homo sapiens [Chu 2000]
- Factor V (factor V variants 501A/510A/511D, 501A/510A/511D/513A, 513A/577A/578A, and 501A/510A/511D/513A/577A/578A exhibit markedly reduced factor Xa-cofactor activity tested in the prothrombinase assay, and reduced binding affinity as judged by the direct binding assay.These factor Va variants are normally cleaved at Arg-506 by activated protein C, and the interaction between the factor Xa-factor Va complex and prothrombin is unaffected by the introduced mutations. The key factor Xa binding surface is centered on residues Arg-501, Arg-510, Ala-511, Asp-513, Asp-577, and Asp-578 in the factor Va A2 domain); Homo sapiens [Steen 2008]
- Factor V (factor Xa forms the prothrombin-converting complex with factor V, phospholipid and Ca2+); Bos taurus [Jesty 1976, Morita 1974]
- Factor V (required for hydrolysis of prothrombin); Bos taurus [Owen 1974]
- Factor Va; Homo sapiens, Mus musculus, Pseudonaja textilis [Lee 2010, Kroh 2011, Pinto 2010, Kim 2010, Lechtenberg 2013]
- Factor Va (absolutely required for activity as part of the prothrombinase complex); Mus musculus [Chan 2002]
- Factor Va (dependent on); Tropidechis carinatus [Loevgren 2013]
- Factor Va (expression of factor Va with mutations in either the C1 domain, Y1956A/L1957A, the C2 domain, W2063A/W2064A, or both C domains, Y1956A/L1957A/W2063A/W2064A. Mutations in the C1 and C1-C2 domains of recombinant factor Va reduce the rate of activation of prothrombin to thrombin by factor Xa in the presence of 1,2-dicaproyl-sn-glycero-3-phospho-L-serine by 14000- to 15000fold relative to either wild-type or C2 mutant factor Va. The Kd values of factor Xa binding with factor Va wild-type, C2 mutant, C1 mutant, and C1-C2 mutant are 3, 4, 564, and 624 nM, respectively); Homo sapiens [Majumder 2008]
- Factor Va (interaction of factor Va with factor Xa on a membrane or cell surface in the presence of divalent metal ions and formation of the prothrombinase complex results in the reversal of the order of cleavage and a 300000fold increase in the catalytic efficiency of factor Xa for thrombin generation, structural contribution of the acidic COOH-terminal region of factor Va heavy chain to factor Xa activity within prothrombinase, overview. Functional properties and kinetics of different recombinant factor Va molecules, wild-type and mutants. Mutant factor VaDELTA659-663, factor Va5K, and factor V5A display 3.5, 11, and 24fold less clotting activity, respectively, than wild-type factor Va. Wild-type Va has a similar affinity for the factor Xa as its plasma counterpart); Homo sapiens [Hirbawi 2010]
- Factor Va (kcat values of prothrombinase assembled with cofactor factor Va mutants D334K/Y335F or D334A/Y335A is reduced. Prothrombinase assembled with quadruple mutant molecules E323Y/E330Y/D334K/Y335F or E323Y/E330Y/D334A/Y335A displays a second-order rate constant up to 400fold lower than the value obtained with wild-type factor Va); Homo sapiens [Barhoover 2008]
- Factor Va (the Na+ and factor Va binding sites are energetically linked. A cofactor function for factor Va in the prothrombinase complex involves inducing a conformational change in the 220-loop of factor Xa that appears to stabilize this loop in the Na+-bound conformation); Homo sapiens [Yang 2008]
- Glycosaminoglycans (bind with higher affinity to factor Xa in presence of Ca2+ than in its absence, while the binding to the Gla-domainless factor Xa shows similar Km-values in absence or presence of Ca2+, binding induces conformational changes in the active site of factor Xa, glycosaminoglycans influence the ability of factor Xa to cleave chromogenic substrates and reduce its factor VII cleaving activity, exosites on the surface of factor Xa are perturbed, the activation effect increass with increasing number of sulfate residues); Homo sapiens [O'Brien 2003]
- heparin (binds to a Ca2+-dependent binding site, reduces Km and kcat for chromogenic substrates dependent on Ca2+); Homo sapiens [O'Brien 2003]
- K+ (can partly replace Na+, less efficient); Homo sapiens [Rezaie 2000]
- K+ (slightly activating); Homo sapiens [Monnaie 2000]
- L-alpha-glycerophosphorylserine (i.e. GPS, binding constants in presence of Ca2+); Homo sapiens [Banerjee 2002a]
- Li+ (can partly replace Na+, less efficient); Homo sapiens [Rezaie 2000]
- Na+ (4fold activation at 150 mM); Homo sapiens [Monnaie 2000]
- Na+ (bound by Tyr225 of the wild-type enzyme, stimulation of amidolytic activity cleaving small synthetic substrates, kinetics, temperature dependence of dissociation constants in absence and presence of Ca2+, mutant GDFXa Y225P is 2fold less stimulatable, can only partly be replaced by other monovalent cations); Homo sapiens [Rezaie 2000]
- Phospholipid (factor Xa forms the prothrombin-converting complex with factor V, phospholipid and Ca2+); Bos taurus [Jesty 1976, Morita 1974]
- Phospholipid (required for hydrolysis of prothrombin); Bos taurus [Owen 1974]
- phospholipid vesicle; Mus musculus, Homo sapiens [Kroh 2011]
- Phospholipids; Homo sapiens, Bos taurus [Daubie 2006]
- Phospholipids (dependent on); Tropidechis carinatus, Oxyuranus scutellatus [Loevgren 2013]
- Phospholipids (interaction via Lys14 of the Gla-domain); Homo sapiens [Venkateswarlu 2002]
- protein S (protein S counteracted the inhibition of activated factor V by FXa of the Arg506 cleavage, whereas protein S and FXa yielded additive stimulatory effect of the cleavage at Arg306); Homo sapiens [Norstrom 2006]
- short chain phosphatidylserine (i.e. C6PS, binding leads to 60fold increased proteolytic activity, location of binding sites and binding structure, partly Ca2+-dependent, kinetics with wild-type enzyme and mutant enzyme fragments); Homo sapiens, Bos taurus [Srivastava 2002]
- tissue factor (i.e. thromboplastin); Homo sapiens [Fadeeva 2010]
- tissue factor TF; Homo sapiens [Panteleev 2006]

References:
[Jesty 1976] Jesty, J.; Nemerson, Y. The activation of bovine coagulation factor X (1976), Methods Enzymol., 45, 95-107.
[Elmore 1973] Elmore, D.T. The enzymic properties of thrombin and factor Xa (1973), Biochem. Soc. Trans., 1, 1191-1194.
[Morita 1974] Morita, T.; Nishibe, H.; Iwanaga, S.; Sukumi, T. Chemical characterization of fragments produced in the conversion of bovine prothrombin to thrombin by activated factor X (1974), FEBS Lett., 38, 345-350.
[Owen 1974] Owen, W.G.; Esmon, C.T.; Jackson, C.M. The conversion of prothrombin to thrombin. I. Characterization of the reaction products formed during the activation of bovine prothrombin (1974), J. Biol. Chem., 249, 594-605.
[Liang 2003] Liang, A.M.; Light, D.R.; Kochanny, M.; Rumennik, G.; Trinh, L.; Lentz, D.; Post, J.; Morser, J.; Snider, M. Discovery and characterization of a potent and selective non-amidine inhibitor of human factor Xa (2003), Biochem. Pharmacol., 65, 1407-1418.
[Rezaie 2000] Rezaie, A.R.; He, X. Sodium binding site of factor Xa: role of sodium in the prothrombinase complex (2000), Biochemistry, 39, 1817-1825.
[Monnaie 2000] Monnaie, D.; Arosio, D.; Griffon, N.; Rose, T.; Rezaie, A.R.; Di Cera, E. Identification of a binding site for quaternary amines in factor Xa (2000), Biochemistry, 39, 5349-5354.
[Kalafatis 2002] Kalafatis, M.; Beck, D.O. Identification of a binding site for blood coagulation factor Xa on the heavy chain of factor Va. Amino acid residues 323-331 of factor V represent an interactive site for activated factor X (2002), Biochemistry, 41, 12715-12728.
[Manithody 2002] Manithody, C.; Yang, L.; Rezaie, A.R. Role of basic residues of the autolysis loop in the catalytic function of factor Xa (2002), Biochemistry, 41, 6780-6788.
[Banerjee 2002a] Banerjee, M.; Drummond, D.C.; Srivastava, A.; Daleke, D.; Lentz, B.R. Specificity of soluble phospholipid binding sites on human factor Xa (2002), Biochemistry, 41, 7751-7762.
[Banerjee 2002b] Banerjee, M.; Majumder, R.; Weinreb, G.; Wang, J.; Lentz, B.R. role of procoagulant lipids in human prothrombin activation. 2. Soluble phosphatidylserine upregulates and directs factor Xa to appropriate peptide bonds in prothrombin (2002), Biochemistry, 41, 950-957.
[O'Brien 2003] O'Brien, L.A.; Stafford, A.R.; Fredenburgh, J.C.; Weitz, J.I. Glycosaminoglycans bind factor Xa in a Ca2+-dependent fashion and modulate its catalytic activity (2003), Biochemistry, 42, 13091-13098.
[Rezaie 2001] Rezaie, A.R.; Yang, L. Probing the molecular basis of factor Xa specificity by mutagenesis of the serpin, antithrombin (2001), Biochim. Biophys. Acta, 1528, 167-176.
[Venkateswarlu 2002] Venkateswarlu, D.; Perera, L.; Darden, T.; Pedersen, L.G. Structure and dynamics of zymogen human blood coagulation factor X (2002), Biophys. J., 82, 1190-1206.
[Majumder 2003] Majumder, R.; Wang, J.; Lentz, B.R. Effects of water-soluble phosphatidylserine on bovine factor Xa: functional and structural changes plus dimerization (2003), Biophys. J., 84, 1238-1251.
[Erb 2002] Erb, E.M.; Stenflo, J.; Drakenberg, T. Interaction of bovine coagulation factor X and its glutamic-acid-containing fragments with phospholipid membranes. A surface plasmon resonance study (2002), Eur. J. Biochem., 269, 3041-3046.
[Chopin 2000] Chopin, V.; Salzet, M.; Baert, J.L.; Vandenbulcke, F.; Sautiere, P.E.; Kerckaert, J.P.; Malecha, J. Therostasin, a novel clotting factor Xa inhibitor from the rhynchobdellid leech, Theromyzon tessulatum (2000), J. Biol. Chem., 275, 32701-32707.
[Srivastava 2002] Srivastava, A.; Wang, J.; Majumder, R.; Rezaie, A.R.; Stenflo, J.; Esmon, C.T.; Lentz, B.R. Localization of phosphatidylserine binding sites to structural domains of factor Xa (2002), J. Biol. Chem., 277, 1855-1863.
[Buddai 2002] Buddai, S.K.; Toulokhonova, L.; Bergum, P.W.; Vlasuk, G.P.; Krishnaswamy, S. Nematode anticoagulant protein c2 reveals a site on factor Xa that is important for macromolecular substrate binding to human prothrombinase (2002), J. Biol. Chem., 277, 26689-26698.
[Kalafatis 2003] Kalafatis, M.; Beck, D.O.; Mann, K.G. Structural requirements for expression of factor Va activity (2003), J. Biol. Chem., 278, 33550-33561.
[Brufatto 2003] Brufatto, N.; Nesheim, M.E. Analysis of the kinetics of prothrombin activation and evidence that two equilibrating forms of prothrombinase are involved in the process (2003), J. Biol. Chem., 278, 6755-6764.
[Chan 2002] Chan, C.W.; Chan, M.W.; Liu, M.; Fung, L.; Cole, E.H.; Leibowitz, J.L.; Marsden, P.A.; Clark, D.A.; Levy, G.A. Kinetic analysis of a unique direct prothrombinase, fgl2, and identification of a serine residue critical for the prothrombinase activity (2002), J. Immunol., 168, 5170-5177.
[Pejler 2000] Pejler, G.; Lunderius, C.; Tomasini-Johansson, B. Macrophages synthesize factor X and secrete factor X/Xa-containing prothrombinase activity into the surrounding medium (2000), Thromb. Haemost., 84, 429-435.
[Chu 2000] Chu, V.; Brown, K.; Colussi, D.; Choi, Y.M.; Green, D.; Pauls, H.W.; Spada, A.P.; Perrone, M.H.; Leadley, R.J.; Dunwiddie, C.T. In vitro characterization of a novel factor Xa inhibitor, RPR 130737 (2000), Thromb. Res., 99, 71-82.
[Bianchini 2004] Bianchini, E.P.; Pike, R.N.; Le Bonniec, B.F. The elusive role of the potential factor X cation-binding exosite-1 in substrate and inhibitor interactions (2004), J. Biol. Chem., 279, 3671-3679.
[Dennis 2004] Dennis, M.W.; Downey, C.; Brufatto, N.; Nesheim, M.E.; Stevenson, K.; Toh, C.H. Prothrombinase enhancement through quantitative and qualitative changes affecting very low density lipoprotein in complex with C-reactive protein (2004), Thromb. Haemost., 91, 522-530.
[Shinagawa 2007] Shinagawa, K.; Martin, J.A.; Ploplis, V.A.; Castellino, F.J. Coagulation factor Xa modulates airway remodeling in a murine model of asthma (2007), Am. J. Respir. Crit. Care Med., 175, 136-143.
[Daubie 2006] Daubie, V.; Cauwenberghs, S.; Senden, N.H.; Pochet, R.; Lindhout, T.; Buurman, W.A.; Heemskerk, J.W. Factor Xa and thrombin evoke additive calcium and proinflammatory responses in endothelial cells subjected to coagulation (2006), Biochim. Biophys. Acta, 1763, 860-869.
[Silva 2006] Silva, F.P.; Antunes, O.A.; de Alencastro, R.B.; De Simone, S.G. The Na+ binding channel of human coagulation proteases: Novel insights on the structure and allosteric modulation revealed by molecular surface analysis (2006), Biophys. Chem., 119, 282-294.
[Panteleev 2006] Panteleev, M.A.; Ovanesov, M.V.; Kireev, D.A.; Shibeko, A.M.; Sinauridze, E.I.; Ananyeva, N.M.; Butylin, A.A.; Saenko, E.L.; Ataullakhanov, F.I. Spatial propagation and localization of blood coagulation are regulated by intrinsic and protein C pathways, respectively (2006), Biophys. J., 90, 1489-1500.
[Norstrom 2006] Norstrom, E.A.; Tran, S.; Steen, M.; Dahlbaeck, B. Effects of factor Xa and protein S on the individual activated protein C-mediated cleavages of coagulation factor Va (2006), J. Biol. Chem., 281, 31486-31494.
[Izaguirre 2007] Izaguirre, G.; Swanson, R.; Raja, S.M.; Rezaie, A.R.; Olson, S.T. Mechanism by which exosites promote the inhibition of blood coagulation proteases by heparin-activated antithrombin (2007), J. Biol. Chem., 282, 33609-33622.
[Nomura 2007] Nomura, K.; Liu, N.; Nagai, K.; Hasegawa, T.; Kobayashi, I.; Nogaki, F.; Tanaka, M.; Arai, H.; Fukatsu, A.; Kita, T.; Ono, T. Roles of coagulation pathway and factor Xa in rat mesangioproliferative glomerulonephritis (2007), Lab. Invest., 87, 150-160.
[Fiore 2009] Fiore, M.M.; Mackie, I.J. Dual effect of platelet factor 4 on the activities of factor Xa (2009), Biochem. Biophys. Res. Commun., 379, 1072-1075.
[Yang 2008] Yang, L.; Manithody, C.; Qureshi, S.H.; Rezaie, A.R. Factor Va alters the conformation of the Na+-binding loop of factor Xa in the prothrombinase complex (2008), Biochemistry, 47, 5976-5985.
[Barhoover 2008] Barhoover, M.A.; Orban, T.; Beck, D.O.; Bukys, M.A.; Kalafatis, M. Contribution of amino acid region 334-335 from factor Va heavy chain to the catalytic efficiency of prothrombinase (2008), Biochemistry, 47, 6840-6850.
[Majumder 2008] Majumder, R.; Quinn-Allen, M.A.; Kane, W.H.; Lentz, B.R. A phosphatidylserine binding site in factor Va C1 domain regulates both assembly and activity of the prothrombinase complex (2008), Blood, 112, 2795-2802.
[Steen 2008] Steen, M.; Tran, S.; Autin, L.; Villoutreix, B.O.; Tholander, A.L.; Dahlbaeck, B. Mapping of the factor Xa binding site on factor Va by site-directed mutagenesis (2008), J. Biol. Chem., 283, 20805-20812.
[Kamath 2008] Kamath, P.; Krishnaswamy, S. Fate of membrane-bound reactants and products during the activation of human prothrombin by prothrombinase (2008), J. Biol. Chem., 283, 30164-30173.
[Bukys 2008] Bukys, M.A.; Orban, T.; Kim, P.Y.; Nesheim, M.E.; Kalafatis, M. The interaction of fragment 1 of prothrombin with the membrane surface is a prerequisite for optimum expression of factor Va cofactor activity within prothrombinase (2008), Thromb. Haemost., 99, 511-522.
[Gan 2009] Gan, W.; Deng, L.; Yang, C.; He, Q.; Hu, J.; Yin, H.; Jin, X.; Lu, C.; Wu, Y.; Peng, L. An anticoagulant peptide from the human hookworm, Ancylostoma duodenale that inhibits coagulation factors Xa and XIa (2009), FEBS Lett., 583, 1976-1980.
[Bradford 2010] Bradford, H.N.; Micucci, J.A.; Krishnaswamy, S. Regulated cleavage of prothrombin by prothrombinase: repositioning a cleavage site reveals the unique kinetic behavior of the action of prothrombinase on its compound substrate (2010), J. Biol. Chem., 285, 328-338.
[de Candia 2009b] de Candia, M.; Liantonio, F.; Carotti, A.; De Cristofaro, R.; Altomare, C. Fluorinated benzyloxyphenyl piperidine-4-carboxamides with dual function against thrombosis: inhibitors of factor Xa and platelet aggregation (2009), J. Med. Chem., 52, 1018-1028.
[Chafa 2009] Chafa, O.; Tagzirt, M.; Tapon-Bretaudiere, J.; Reghis, A.; Fischer, A.M.; LeBonniec, B.F. Characterization of a homozygous Gly11Val mutation in the Gla domain of coagulation factor X (2009), Thromb. Res., 124, 144-148.
[Fadeeva 2010] Fadeeva, O.A.; Panteleev, M.A.; Karamzin, S.S.; Balandina, A.N.; Smirnov, I.V.; Ataullakhanov, F.I. Thromboplastin immobilized on polystyrene surface exhibits kinetic characteristics close to those for the native protein and activates in vitro blood coagulation similarly to thromboplastin on fibroblasts (2010), Biochemistry (Moscow), 75, 734-743.
[Hirbawi 2010] Hirbawi, J.; Vaughn, J.L.; Bukys, M.A.; Vos, H.L.; Kalafatis, M. Contribution of amino acid region 659-663 of Factor Va heavy chain to the activity of factor Xa within prothrombinase (2010), Biochemistry, 49, 8520-8534.
[Lee 2010] Lee, C.J.; Wu, S.; Eun, C.; Pedersen, L.G. A revisit to the one form kinetic model of prothrombinase (2010), Biophys. Chem., 149, 28-33.
[Kroh 2011] Kroh, H.K.; Panizzi, P.; Tchaikovski, S.; Baird, T.R.; Wei, N.; Krishnaswamy, S.; Tans, G.; Rosing, J.; Furie, B.; Furie, B.C.; Bock, P.E. Active site-labeled prothrombin inhibits prothrombinase in vitro and thrombosis in vivo (2011), J. Biol. Chem., 286, 23345-23356.
[Majumder 2011] Majumder, R.; Liang, X.; Quinn-Allen, M.A.; Kane, W.H.; Lentz, B.R. Modulation of prothrombinase assembly and activity by phosphatidylethanolamine (2011), J. Biol. Chem., 286, 35535-35542.
[Pinto 2010] Pinto, D.; Smallheer, J.; Cheney, D.; Knabb, R.; Wexler, R. Factor Xa inhibitors: Next-generation antithrombotic agents (2010), J. Med. Chem., 53, 6243-6274.
[Kim 2010] Kim, P.Y.; Nesheim, M.E. Down regulation of prothrombinase by activated protein C during prothrombin activation (2010), Thromb. Haemost., 104, 61-70.
[Koklic 2014] Koklic, T.; Majumder, R.; Lentz, B.R. Ca2+ switches the effect of PS-containing membranes on Factor Xa from activating to inhibiting: implications for initiation of blood coagulation (2014), Biochem. J., 462, 591-601.
[Loevgren 2013] Loevgren, A. Recombinant snake venom prothrombin activators (2013), Bioengineered, 4, 153-157.
[Lechtenberg 2013] Lechtenberg, B.C.; Murray-Rust, T.A.; Johnson, D.J.; Adams, T.E.; Krishnaswamy, S.; Camire, R.M.; Huntington, J.A. Crystal structure of the prothrombinase complex from the venom of Pseudonaja textilis (2013), Blood, 122, 2777-2783.
[Koklic 2015] Koklic, T.; Chattopadhyay, R.; Majumder, R.; Lentz, B.R. Factor Xa dimerization competes with prothrombinase complex formation on platelet-like membrane surfaces (2015), Biochem. J., 467, 37-46 .
[Yang 2015] Yang, J.; Su, G.; Ren, Y.; Chen, Y. Synthesis of 3,4-diaminobenzoyl derivatives as factor Xa inhibitors (2015), Eur. J. Med. Chem., 101, 41-51 .
[Ilin 2019] Ilin, I.; Lipets, E.; Sulimov, A.; Kutov, D.; Shikhaliev, K.; Potapov, A.; Krysin, M.; Zubkov, F.; Sapronova, L.; Ataullakhanov, F.; Sulimov, V. New factor Xa inhibitors based on 1,2,3,4-tetrahydroquinoline developed by molecular modelling (2019), J. Mol. Graph. Model., 89, 215-224 .
[Pryzdial 2016] Pryzdial, E.L.; Meixner, S.C.; Talbot, K.; Eltringham-Smith, L.J.; Baylis, J.R.; Lee, F.M.; Kastrup, C.J.; Sheffield, W.P. Thrombolysis by chemically modified coagulation factor Xa (2016), J. Thromb. Haemost., 14, 1844-1854 .
[Verhoef 2017] Verhoef, D.; Visscher, K.M.; Vosmeer, C.R.; Cheung, K.L.; Reitsma, P.H.; Geerke, D.P.; Bos, M.H.A. Engineered factor Xa variants retain procoagulant activity independent of direct factor Xa inhibitors (2017), Nat. Commun., 8, 528 .
[Yegneswaran 2015] Yegneswaran, S.; Banerjee, Y.; Fernandez, J.A.; Deguchi, H.; Griffin, J.H. Lyso-sulfatide binds factor Xa and inhibits thrombin generation by the prothrombinase complex (2015), PLoS ONE, 10, e0135025 .